4'-Demethylpodophyllotoxin
KEGG compound C10553

Properties:
  Formula: C21H20O8
  Exact mass: 400.1158
  Mol weight: 400.38

Classification:
  Phytochemical compounds > Phenylpropanoids > Lignans > Lignans

Cross-references:
  CAS: 40505-27-9
  PubChem: 12736
  KNApSAcK: C00002595
  NIKKAJI: J53.987B
